Zymosterol biosynthesis in Mycosarcoma maydis (Corn smut fungus) (Ustilago maydis)

Class: Steroid biosynthesis

Sub-pathway: zymosterol from lanosterol
Step 1 of 6: Lanosterol 14-alpha demethylase, gene ERG11, UniProt P49602, EC 1.14.14.154
  a 14alpha-methyl steroid + 3 reduced [NADPH--hemoprotein reductase] + 3 O2 => a Delta(14) steroid + formate + 3 oxidized [NADPH--hemoprotein reductase] + 4 H2O + 4 H(+) [RHEA:54028]
  a 14alpha-methyl steroid + reduced [NADPH--hemoprotein reductase] + O2 => a 14alpha-hydroxymethyl steroid + oxidized [NADPH--hemoprotein reductase] + H2O + H(+) [RHEA:68060]
  a 14alpha-hydroxymethyl steroid + reduced [NADPH--hemoprotein reductase] + O2 => a 14alpha-formyl steroid + oxidized [NADPH--hemoprotein reductase] + 2 H2O + H(+) [RHEA:68064]
  a 14alpha-formyl steroid + reduced [NADPH--hemoprotein reductase] + O2 => a Delta(14) steroid + formate + oxidized [NADPH--hemoprotein reductase] + H2O + 2 H(+) [RHEA:68068]
  lanosterol + 3 reduced [NADPH--hemoprotein reductase] + 3 O2 => 4,4-dimethyl-5alpha-cholesta-8,14,24-trien-3beta-ol + formate + 3 oxidized [NADPH--hemoprotein reductase] + 4 H2O + 4 H(+) [RHEA:25286]
  lanosterol + reduced [NADPH--hemoprotein reductase] + O2 => 32-hydroxylanosterol + oxidized [NADPH--hemoprotein reductase] + H2O + H(+) [RHEA:75103]
  32-hydroxylanosterol + reduced [NADPH--hemoprotein reductase] + O2 => 32-oxolanosterol + oxidized [NADPH--hemoprotein reductase] + 2 H2O + H(+) [RHEA:75107]
  32-oxolanosterol + reduced [NADPH--hemoprotein reductase] + O2 => 4,4-dimethyl-5alpha-cholesta-8,14,24-trien-3beta-ol + formate + oxidized [NADPH--hemoprotein reductase] + H2O + 2 H(+) [RHEA:75111]
  eburicol + 3 reduced [NADPH--hemoprotein reductase] + 3 O2 => 14-demethyleburicol + formate + 3 oxidized [NADPH--hemoprotein reductase] + 4 H2O + 4 H(+) [RHEA:75439]
  eburicol + reduced [NADPH--hemoprotein reductase] + O2 => 32-hydroxyeburicol + oxidized [NADPH--hemoprotein reductase] + H2O + H(+) [RHEA:75427]
  32-hydroxyeburicol + reduced [NADPH--hemoprotein reductase] + O2 => 32-oxoeburicol + oxidized [NADPH--hemoprotein reductase] + 2 H2O + H(+) [RHEA:75431]
  32-oxoeburicol + reduced [NADPH--hemoprotein reductase] + O2 => 14-demethyleburicol + formate + oxidized [NADPH--hemoprotein reductase] + H2O + 2 H(+) [RHEA:75435]
  Cofactors: heme
  Location: Membrane
